A compound

## Properties
- Formula: C9H12N2O
- Exact mass: 164.0950
- Mol weight: 164.20

## Classification
- Pesticides > Obsolete pesticides > Herbicides > Phenylurea herbicides

Name of this compound: Fenuron
KEGG compound C11224

## Cross-references
- CAS: 101-42-8
- PubChem: 13403
- ChEBI: 5013
- NIKKAJI: J8.623A
